MNXR175215: exo-(1->4)-alpha-D-glucan lyase

Reaction: 1,5-anhydro-D-fructose (MNXM1060) + beta-D-glucose (MNXM1364060) = Alpha-D-Glucans (MNXM491272)
Not balanced or not checked.
EC numbers: 4.2.2.13 (exo-(1->4)-alpha-D-glucan lyase)

The same reaction in each source database:
- ModelSEED rxn18941 (exo-(1->4)-alpha-D-glucan lyase; (1->4)-alpha-D-glucan exo-4-lyase (1,5-anhydro-D-fructose-forming); 4.2.2.13-RXN.c; GLase; alpha-(1->4)-glucan 1,5-anhydro-D-fructose eliminase; alpha-1,4-glucan exo-lyase; alpha-1,4-glucan lyase): Alpha-D-Glucans = beta-D-Glucose + 1,5-Anhydro-D-fructose
